# Cadherin-8 (gene CDH8, UniProt P55286, HMDBP07524, locus 16q22.1)

Organism: Homo sapiens
Location: Cell membrane; Single-pass type I membrane protein
General function: Involved in calcium ion binding
Specific function: Cadherins are calcium dependent cell adhesion proteins. They preferentially interact with themselves in a homophilic manner in connecting cells; cadherins may thus contribute to the sorting of heterogeneous cell types
Domains: Cadherin (PF00028), Cadherin_C (PF01049)

## Associated metabolites
Calcium

## Gene Ontology
Component: cell part; membrane; plasma membrane
Function: ion binding; cation binding; metal ion binding; binding; calcium ion binding
Process: cellular process; cell adhesion; cell-cell adhesion; homophilic cell adhesion

## References
PMID 14702039, PMID 15489334, PMID 10861224, PMID 7982033, PMID 2059658